Isoleucine
Salmo salar, Comparative Toxicogenomics Database, MeSH D007532

Effects on cell and tissue processes:
- [Dichlorodiphenyl Dichloroethylene affects regulation of cellular amino acid metabolic process] which results in increased abundance of Isoleucine, in Hepatocytes, Cells, Cultured (PMID 29148584)
